Pathway figure: TGFB signaling pathway
Paper: Identification and Comparative Analysis of Long Non-Coding RNA in the Skeletal Muscle of Two Dezhou Donkey Strains. Tianpei Shi, et al. Genes (Basel). 2020 May;11(5):508. PMC7288655, Figure 9
Text mining of the figure suggests these Homo sapiens genes: HJV, SMAD4, BAMBI, FRK, IFNG, CUL1, SKP1, TGFBR1, FMOD, RHOA, FST, PITX2, NODAL

Caption: TGF-β signaling pathway. Red indicates up-regulated genes and blue indicates down-regulated genes.
